The Synthetic Pore-forming Peptide, pPorA/U (pPor) Family (TC 1.D.181)
============================================================

Transporter Classification Database family. Class 1: Channels/Pores; subclass 1.D: Non-Ribosomally Synthesized Channels.

The Synthetic Pore-forming Peptide, pPorA/U (pPor) Family

Puthumadathil et al. 2022 demonstrated a multi-step structural assembly pathway for alpha-helical peptide pores formed by a 37 amino acid synthetic peptide, pPorU, based on the first 37 aas of the natural porin (PorA; TC# 1.B.59.2.2) from Corynebacterium urealyticum using single-channel electrical recordings. They reported intermediate states during membrane insertion and pore formation of pPorU. The fully assembled pore exhibited large stable conductance, voltage-dependent gating, and functional blockage by cyclic sugars generally applicable to a range of transmembrane pores. They used rationally designed mutants to understand the role of specific amino acids in the assembly of these peptide pores. Mutant peptides that differed from wild-type peptides produced noisy and unstable intermediate states and low conductance pores, demonstrating sequence specificity in the pore-formation process, supported by molecular dynamics simulations. The authors suggested that their study contributed to an understanding of the mechanism of action of naturally occurring alpha-helical pore-forming proteins and should be of broad interest to build peptide-based nanopore sensors (Puthumadathil et al. 2022).

The porinACj is an α-helical porin (TC# 1.B.34.3.1) that is homologous to pPorU and spans the mycolic acid outer membrane of Gram-positive mycolate, Corynebacterium jeikeium. Krishnan R et al. 2019 reported that a 40 aa synthetic peptide, pPorA, corresponding to porin PorACj (TC# 1.B.34.3.1), inserts into the lipid bilayers and forms well-defined pores. By electrical recordings, they measured the single-channel properties that revealed the autonomous assembly of large conductance ion-selective synthetic pores. The pores could be blocked by cyclodextrins of different charge and symmetry. The authors deduced the subunit stoichiometry and putative structure of the pore by site-specific chemical modification in single-channel electrical recordings and gel electrophoresis. They suggested that this is a large functionally uniform transmembrane pore built entirely from short synthetic α-helical peptides. Accordingly, they proposed a model demonstrating structural assembly of large α-helix-based peptide pores for understanding the action of antimicrobial peptides and for the design of pores with applications in biotechnology (Krishnan R et al. 2019).